PTRH2 (peptidyl-tRNA hydrolase 2)
Signalling relations curated in SPIKE. Organism: Homo sapiens.

- Interacts with: IKBKE (Y2H) [PMID 17145710, 17353931]